Regulon: SigF regulon
Species: Bacillus subtilis 168
Database: DBTBS 4.1
Description: RNA polymerase sporulation-specific sigma factor. Synthesized shortly after the onset of sporulation but do not become active until after polar division; transcription reduced, and probably activation impeded, in hyperosmotic conditions; moving this gene in the 30% region of the chromosome trapped in the forespore during a short interval is sufficient to produce spores in the absence of SpoIIA and SpoIIE.
Regulator gene: RNA polymerase sporulation-specific sigma factor (sigma-F)
Consensus sequence: (C/T)G(C/T)(A/T)TA(-35), GG(A/C)A(A/T)A(A/C)TA(-10)
Positions: relative to the transcription start

Activated targets (38):
Operon csbX-bofC
  - bofC, bypass of forespore C, intercompartmental signaling factor: site ATAAAACGGTTAAGCAGTAGCCTCTTTGGTCAAACTAATCATAAACG at -42:+5, Gomez M & Cutting SM (1997): PE NB
- csfB, forespore-specific anti-sigma factor: Decatur A & Losick R (1996): RG
- csfC: site AAACTTTATTTGTCATTTACGTATTCTTTTTTGCTATTTTGCGCATAATGATGATAATACACAAAAAATAA at -58:+13, Decatur A & Losick R (1996): RG; Rong S, et al. (1986): dinucleotide priming
Operon dacF-spoIIAAB-sigF
  - dacF, D-alanyl-D-alanine carboxypeptidase (penicilin binding protein): site GGCGTATAAAACCATCACGCTTGGAAAAAATAAAAAGGAT at -37:+3, Wu JJ, et al. (1992): NB PE; Schuch R & Piggot PJ (1994): RG
Operon gerAABC
  - gerAA, component of the GerA germination receptor: site CACAGTATATCATTTTTTTAACAGGAAAAGATAACCTCTAC at -39:+2, Feavers IM, et al. (1990): RG PE
  - gerAB, component of the germination receptor GerA; putative transporter
  - gerAC, component of the germination receptor GerA
- gpr, spore germination protease: site TTTAGCATGATTTATTCAGCAAATGGCAACAATATAGGTACT at -39:+3, Sussman MD & Setlow P (1991): RG PE DB, in-vitro transcription
- katX, major catalase in spores: site GCTGTTTTAAAATCTTTCCATTCAGGGAATATTGTTACCGTT at -39:+3, Bagyan I, et al. (1998): PE RG; Petersohn A, et al. (1999): 2D-PAGE
- lonB, spore-specific ATP-dependent protease LonB: site AAAAACGTTTATTCCCGTCTTCTATGGGAGATACTAGCAATCAGAGGAA at -41:+8, Serrano M, et al. (2001): NB PE
- rsfA: Juan Wu L, et al. (2000): RG DB OV
Operon spoIIGA-sigE-sigG
  - sigG, RNA polymerase sporulation-specific sigma factor (sigma-G): site GCAGTGCATATTTTTCCCACCCAAGGAGATACTTAACGTTGTACAGCAGCTCC at -40:+13, Sun DX, et al. (1991): PE RG
- spoIIQ, forespore protein required for alternative engulfment: site AGGTTGTATATATTTTCAGAAAAGTGTTCAGAATGTTGCTGAGGTGATGAAACAATGAGAGAGGAAG at -40:+27, Amaya EI & Piggot PJ (2001): PE; Londono-Vallejo JA, et al. (1997): DB
- spoIIR, regulator signal of pro-sigma(E) spoIIGA endopeptidase (stage II sporulation): site CACGTTTATCCCAGGCTCTCCTTGTCCATAATAGGGCTAGA at -39:+2, Karow ML, et al. (1995): RG
- spoIVB, regulatory membrane-associated serine protease: site CAGTTATAAATAAGCCGTCAGAAGGCAAAATTAAATGATGTA at -39:+3, Gomez M, et al. (1996): PE DB RG
Operon sspN-tlp
  - sspN, small acid-soluble spore protein: site GTATTCATGTTTACCCCTCCTTTTGAGAAACCTATCTGTTGA at -39:+3, Cabrera-Hernandez A, et al. (1999): PE RG
  - tlp
Operon yfhFED
  - yfhD, hypothetical protein: Kuwana R, et al. (2002): SDS-PAGE, RG
- yhcM, expressed protein of unknown function: Kuwana R, et al. (2002): SDS-PAGE, RG
- yhcN, putative germination lipoprotein: site TTTGCATGCATAATTAAAGCCAGTTAGAAAAACCTATAAGTAAAGTGATAAAGGAGGAA at -40:+19, Bagyan I, et al. (1998): PE DB OV RG
- yhfM, hypothetical protein: site TTAAGCATGGAAACCCCGATCGCTGGGAAAACTAACAATGTTTGGAGTGATGCAAATG at -39:+19, Wang S, et al. (2006): AR, Race-PCR
- yhfW, putative oxidoreductase with Rieske [2Fe-2S] center: site CTATGTATGAAAAGATAGAATATGGAAAAATTAAGAATAAATCTGATTGGAGGTATAACGGCTTG at -38:+27, Wang S, et al. (2006): AR, Race-PCR
Operon ylbBC
  - ylbB, putative enzyme: site CTCCTTATAAAAATTACCTTTCCTGACAATCATAGTATGAAAGCGTT at -39:+8, Wang S, et al. (2006): AR, Race-PCR
  - ylbC, hypothetical protein
Operon yphA-seaA
  - yphA, conserved membrane protein of unknown function: Decatur A & Losick R (1996): RG
  - seaA
Operon yqhQP
  - yqhQ, hypothetical protein: site TTTGGCAGCTGCGAGTAAAATTTGAAAATAACGGGTATAATGCATGTAGAAAAAGCAAGG at -50:+10, Wang S, et al. (2006): AR, Race-PCR
  - yqhP, hypothetical protein
- yqzG, hypothetical protein: site AAATGCATATCCCATTATTATTTGGTAATAATAAACAAAGAAAGGGTGACAGCATG at -36:+20, Wang S, et al. (2006): AR, Race-PCR
Operon yrrRS
  - yrrR: site ATCTGTTTAGCAGCGAAACACCTCGTCCACAATGTGGGTGAGGTGTTTTTTTATG at -39:+16, Wang S, et al. (2006): AR, Race-PCR
  - yrrS, hypothetical protein
Operon ytfIJ
  - ytfI, conserved sporulation-related protein: site CCGGGTTTATTTTTTTAGGAATTGGCGATAATGCTCCTAGAGGAAGTGAAGAATATG at -38:+19, Wang S, et al. (2006): AR, Race-PCR; Kuwana R, et al. (2002): SDS-PAGE, RG
  - ytfJ
- ytkD: site GCTAGTCTGCATGCAGAACCTGACGGCGTGCTGGGTTTCCCTTATTTTTTGA at -45:+7, Ramirez MI, et al. (2004): PE NB RT-PCR
- yuiC: site TTTTGAATAATGCTCTCTCCACTTGGGAACAATGATTCGGAGGAGAGGTGAATG at -39:+15, Wang S, et al. (2006): AR, Race-PCR
- ywhE: site TTCTGCGATGTTTAAAAACGATCTTTTTTTCTCATAATAGTAGAAA at -42:+4, Pedersen LB, et al. (2000): RG PE
- ywnJ, putative integral inner membrane protein: site AACAGTCTTAATGAAGAAAACGTCTATCCTTGTGATGGGC at -34:+6, Wang S, et al. (2006): AR, Race-PCR
- yyaC: site CAAAGCATAAAAAATCATACTGCTGGATATACTGTAAACAACCT at -35:+9, Wang S, et al. (2006): AR, Race-PCR
